(9Z,12Z)-(11S)-11-Hydroperoxyoctadeca-9,12-dienoic acid
KEGG compound C07338
Also called: (9Z,12Z)-(11S)-11-Hydroperoxyoctadeca-9,12-dienoate

Properties
- Formula: C18H32O4
- Exact mass: 312.2301
- Mol weight: 312.44

Reactions
- Linoleate + Oxygen <=> (9Z,12Z)-(11S)-11-Hydroperoxyoctadeca-9,12-dienoic acid (R05718, EC 1.13.11.45)

Pathways
- Linoleic acid metabolism (map00591)

Classification
- Lipids > FA  Fatty acyls > FA01 Fatty Acids and Conjugates > FA0104 Hydroperoxy fatty acids
- Lipids > FA  Fatty acyls > FA02 Octadecanoids > FA0200 Other Octadecanoids

Cross-references
- PubChem: 9545
- ChEBI: 15657
- LIPIDMAPS: LMFA02000115
- J-GLOBAL: J997.708B
